# KIR2DL3
Organism: Homo sapiens
Identifier: P43628
Protein name: Killer cell immunoglobulin-like receptor 2DL3

Regulation collected from pathway and interaction resources:
- HLA-C (HLA class I histocompatibility antigen, C alpha chain) activates KIR2DL3 [BioGRID, CellChatDB, CellPhoneDB, CellTalkDB, Fantom5, HINT, HPMR, HPRD, ICELLNET, InnateDB, IntAct, KEGG, Ramilowski2015, SPIKE, STRING, Wang, connectomeDB2020, iTALK; PMID 8692965, 28484462, 15607823, 10497191, 31210416, 9768753, 33846289, 11955593, 15580655, 19858347, 18322206, 16189514]
- HLA-B (HLA class I histocompatibility antigen, B alpha chain) activates KIR2DL3 [CellTalkDB, Fantom5, InnateDB, STRING, Wang, connectomeDB2020, iTALK; PMID 28514659, 19858347, 7931060, 8760827]
- B2M (Beta-2-microglobulin) acts on KIR2DL3 [CellTalkDB, Fantom5, STRING, iTALK; PMID 32196115]
- CXCL9 (C-X-C motif chemokine 9) acts on KIR2DL3 [CellTalkDB, HuRI; PMID 32103204]
- HLA-A (HLA class I histocompatibility antigen, A alpha chain) activates KIR2DL3 [CellTalkDB, Fantom5, STRING, Wang, iTALK; PMID 22772445]
- LCK (Tyrosine-protein kinase Lck) acts on KIR2DL3 [HPRD, PhosphoPoint; PMID 9751747]
- Signalling regulators without a cited paper, each activates KIR2DL3: HLA-E, HLA-F, HLA-G [Wang]
- DNMT1 (DNA (cytosine-5)-methyltransferase 1) induces transcription of KIR2DL3 [ExTRI, TRRUST, DoRothEA confidence D; PMID 19628706]
- E2F4 (Transcription factor E2F4) regulates transcription of KIR2DL3 [HTRIdb; PMID 17531812]

Intercellular roles and location: adhesion, cell adhesion, cell surface, extracellular, plasma membrane, plasma membrane transmembrane, receptor, transmembrane